Reaction: AH2 (MNXM1105763) + (4R)-perillyl alcohol (MNXM115390) = (4R)-limonene (MNXM1372147) + A (MNXM35) + H2O (WATER)
Not balanced or not checked.
Compounds:
- AH2 (MNXM1105763; chebi:17499), H4*, charge 0, SMILES [H][*]([H])([H])[H]
- (4R)-perillyl alcohol (MNXM115390; chebi:145806), C10H16O, charge 0, SMILES C=C(C)[C@H]1CC=C(CO)CC1
- (4R)-limonene (MNXM1372147; chebi:15382), C10H16, charge 0, SMILES C=C(C)[C@H]1CC=C(C)CC1
- A (MNXM35; chebi:13193), H4*, charge 0, SMILES [H][*]([H])([H])[H]
- H2O (WATER; mnx:WATER), H2O, charge 0, SMILES [H]O[H]

The same reaction in each source database:
- Rhea: (4R)-limonene + A + H2O = (4R)-perillyl alcohol + AH2

Names: limonene dehydrogenase
EC numbers: 1.17.99.8 (limonene dehydrogenase)
Source identifiers: Rhea 62560
MetaNetX MNXR194088
